Dikicioglu2018 - Genome-scale metabolic model of Saccharomyces cerevisiae including comprehensive iron metabolism network (BioModels MODEL1709260000): Butanoate metabolism
Organism: Saccharomyces cerevisiae S288C
6 reactions and 5 genes.
The model assigns no subsystems; reactions are grouped by the KEGG pathway of their KEGG reaction, so a group may be only a fragment of its pathway.

1. (R,R)-butanediol dehydrogenase (r_0003)
   (R,R)-2,3-butanediol + NAD <=> (R)-acetoin + H+ + NADH  (cytoplasm)
   Genes: BDH1 [YAL060W]
   Evidence: PMID 10938079

2. hydroxymethylglutaryl CoA synthase (r_0559)
   acetoacetyl-CoA + acetyl-CoA + H2O => 3-hydroxy-3-methylglutaryl-CoA + CoA + H+  (cytoplasm)
   Genes: ERG13 [YML126C]

3. hydroxymethylglutaryl CoA synthase (r_0560)
   acetoacetyl-CoA + acetyl-CoA + H2O => 3-hydroxy-3-methylglutaryl-CoA + CoA + H+  (mitochondrion)
   Genes: ERG13 [YML126C]

4. 4-aminobutyrate transaminase (r_0068)
   2-oxoglutarate + gamma-aminobutyrate => L-glutamate + succinic semialdehyde  (cytoplasm)
   Genes: UGA1 [YGR019W]
   Evidence: PMID 10590462

5. glutamate decarboxylase (r_0469)
   H+ + L-glutamate => CO2 + gamma-aminobutyrate  (cytoplasm)
   Genes: GAD1 [YMR250W]
   Evidence: PMID 11031268

6. succinate-semialdehyde dehydrogenase (NADP) (r_1023)
   H2O + NADP(+) + succinic semialdehyde => 2 H+ + NADPH + succinate  (cytoplasm)
   Genes: UGA2 [YBR006W]
   Evidence: PMID 11031268